EFCAB14P1 (Homo sapiens): relations recorded in Comparative Toxicogenomics Database

EFCAB14P1 is affected by cadmium dichloride [PMID 26472689].